prodan
Ovis aries, Comparative Toxicogenomics Database, MeSH C038517

Interactions in context:
- Guanidine inhibits the reaction [prodan binds to [SPTA1 protein binds to SPTB protein]] (PMID 15711878)
- prodan binds to [SPTA1 protein binds to SPTB protein] (PMID 15492010)
- Urea inhibits the reaction [prodan binds to [SPTA1 protein binds to SPTB protein]] (PMID 15711878)
